Organisms with evidence: Populus deltoides, Arabidopsis thaliana, Fragaria, Nicotiana tabacum
Source: MetaCyc

Reaction steps:
1. S-adenosyl-L-methionine + esculetin => isoscopoletin + S-adenosyl-L-homocysteine + H+ (EC 2.1.1.-)
   enzyme: esculetin-O-methyltransferase, gene not recorded
   enzyme: o-dihydric phenol O-methyltransferase (para-methylation), gene not recorded; activated by 2-mercaptoethanol; inhibited by iodoacetate, p-chloromercuribenzoate, Zn2+, Mn2+, S-adenosyl-L-homocysteine (competitive)
   enzyme: esculetin-O-methyltransferase [Populus deltoides], encoded by POMT-9
2. S-adenosyl-L-methionine + isoscopoletin => scoparone + S-adenosyl-L-homocysteine + H+ (EC 2.1.1.-)
   enzyme: isoscopoletin-O-methyltransferase, gene not recorded (protein esculetin-O-methyltransferase)
   enzyme: esculetin-O-methyltransferase [Populus deltoides], encoded by POMT-9
3. esculetin + D-glucopyranose <=> esculin + H2O (EC 2.4.1.-)
   enzyme: esculetin β-glucosidase, gene not recorded (protein scopolin β-glucosidase)
   enzyme: esculetin 6-O-glucosyltransferase, gene not recorded; activated by D-glucono-1,5-lactone; inhibited by Hg2+
   enzyme: esculin β-glucosidase, gene not recorded (protein scopolin β-glucosidase)
   enzyme: cichoriin transglucosylase (6-O-glucosyltransferase activity) [Arabidopsis thaliana], encoded by BGLU21, BGLU23, BGLU22; located in endoplasmic reticulum
4. UDP-α-D-glucose + esculetin => 4-O-β-D-glucosyl-esculetin + UDP + H+ (EC 2.4.1.126)
   enzyme: esculetin 4-O-β-glucosyltransferase, gene not recorded (protein hydroxycinnamate-4-O-β-glucosyltransferase)
5. UDP-α-D-glucose + esculetin => 3-O-β-D-glucosyl-esculetin + UDP + H+ (EC 2.4.1.-)
   enzyme: esculetin 3-O-glucosyltransferase [Fragaria], encoded by FaGT6 (Q2V6K0)
6. S-adenosyl-L-methionine + esculetin => scopoletin + S-adenosyl-L-homocysteine + H+ (EC 2.1.1.-)
   enzyme: esculetin 6-O-methyltransferase (meta-methylation), gene not recorded; activated by scopoletin, 2-mercaptoethanol; inhibited by p-chloromercuribenzoate, Mn2+, Zn2+, S-adenosyl-L-homocysteine (competitive), iodoacetate
   enzyme: esculetin-O-methyltransferase, gene not recorded
   enzyme: esculetin-O-methyltransferase [Populus deltoides], encoded by POMT-9
7. UDP-α-D-glucose + esculetin => esculin + UDP + H+ (EC 2.4.1.-)
   enzyme: esculetin glucosyltransferase [Nicotiana tabacum], encoded by TOGT1 (Q9AT54)

Genes (6): POMT-9, BGLU21, BGLU23, BGLU22, FaGT6, TOGT1

The pathway described above is: esculetin modification

Identifier: PWY-7058
Pathway class: Coumarins Biosynthesis
Linked pathways: esculetin -> cichoriin interconversion
Expected taxonomic range: Spermatophyta
Expected taxonomic range: Spermatophyta
